Organism: Caenorhabditis elegans

Receptors in cell-cell communication lists:
- daf-2 (Insulin-like receptor): listed by Armingol 2022; Insulin signaling; secreted; ILP to IGFR; literature supported

Ligand: ins-25